RGR
Organism: Homo sapiens
Identifier: P47804
Protein name: RPE-retinal G protein-coupled receptor

Regulation collected from pathway and interaction resources:
1. FOXP3 (Forkhead box protein P3) regulates transcription of RGR [HTRIdb; PMID 20554955]
2. MEF2C (Myocyte-specific enhancer factor 2C) represses transcription of RGR [ExTRI, Pavlidis2021; PMID 21715356]
3. NR1D1 (Nuclear receptor subfamily 1 group D member 1) represses transcription of RGR [ExTRI, NTNU.Curated; PMID 21408158]
4. OTX2 (Homeobox protein OTX2) induces transcription of RGR [ExTRI, NTNU.Curated; PMID 24634209]
5. SOX9 (Transcription factor SOX-9) induces transcription of RGR [DoRothEA-A, ExTRI, HOCOMOCO, NTNU.Curated, ORegAnno, DoRothEA confidence A; PMID 24634209]
6. Binding partners, no direction known: KIFBP [HPRD, InnateDB, SPIKE; PMID 16189514, 16713569]; RDH5 [HPRD, SPIKE; PMID 11274198, 16189514]

Intercellular roles and location: cell surface, extracellular, plasma membrane transmembrane, receptor, transmembrane